BACH1 (BTB domain and CNC homolog 1)
Homo sapiens, CollecTRI

Content: signed transcription factor to target gene interactions collected from curated and text-mined resources

Activated targets (5):
- TBXAS1 (thromboxane A synthase 1): ExTRI, NTNU curated; PMID 14565864
- GAPDH (glyceraldehyde-3-phosphate dehydrogenase): SIGNOR; PMID 31257027
- MMP1 (matrix metallopeptidase 1): TRRUST; PMID 21873975
- HK2 (hexokinase 2): SIGNOR; PMID 31257027
- CXCL8 (C-X-C motif chemokine ligand 8): CytReg; PMID 26123998

Repressed targets (5):
- HBB (hemoglobin subunit beta): ExTRI, GEREDB, GOA, NTNU curated; PMID 14660636, 15175654, 15809329, 16824198, 8887638
- HMOX1 (heme oxygenase 1): DoRothEA-A, ExTRI, GEREDB, NTNU curated, SIGNOR, TRRUST; PMID 12356737, 12511571, 14580148, 14747657, 15233805, 17257585, 17409198, 17942419, 18550526, 18771089, 19439223, 20083128 and 10 more
- IL6 (interleukin 6): CytReg, ExTRI, NTNU curated; PMID 19439223
- NQO1 (NAD(P)H quinone dehydrogenase 1): ExTRI, GEREDB, NTNU curated; PMID 15734732, 19897490
- PEBP1 (phosphatidylethanolamine binding protein 1): ExTRI, NTNU curated; PMID 24395801

Targets with no sign in the literature, counted as activated by default (6):
- CCND2 (cyclin D2): GOA; PMID 21555518
- CCNE2 (cyclin E2): GOA; PMID 21555518
- CCNG2 (cyclin G2): GOA; PMID 21555518
- HBA2 (hemoglobin subunit alpha 2): ExTRI, NTNU curated; PMID 15464985
- SLC40A1 (solute carrier family 40 member 1): ExTRI, NTNU curated; PMID 20179090
- TXNRD1 (thioredoxin reductase 1): ExTRI, NTNU curated; PMID 17942419
